ZNF417 (Homo sapiens): relations recorded in Comparative Toxicogenomics Database

ZNF417 is affected by Arsenic [PMID 25304211]; aflatoxin B1 [PMID 30157460]; atrazine [PMID 22378314]; benzo[e]pyrene [PMID 30157460]; cadmium atom [PMID 35301059]; copper(II) sulfate [PMID 19549813]; methapyrilene [PMID 30157460]; urethane [PMID 28818685].